Automatic matches of the figure's words to Homo sapiens gene names (unchecked): FADD, ELAVL1, EIF2AK2

Caption: Model illustrating the role of PKR/FADD/caspase-8 in mediating the proapoptotic cleavage of HuR. In this study, we found that in response to severe stress (here, 1 μm STS was used), HuR is cleaved in a manner dependent on the PKR/FADD/caspase-8 pathway, leading to the activation of caspases-3 and -7, which we previously showed to be necessary for the cleavage of HuR. The data obtained in this study as well as those published () have led us to suggest that the cleavage of HuR enables it to promote apoptosome-mediated cell death, acting as an amplification signal.
Paper: Protein Kinase RNA/FADD/Caspase-8 Pathway Mediates the Proapoptotic Activity of the RNA-binding Protein Human Antigen R (HuR). Christopher von Roretz, et al. J Biol Chem. 2010 May 28;285(22):16806-16813. PMC2878037, F5
Pathway figure: Model illustrating the role of PKR/FADD/caspase-8 in mediating the proapoptotic cleavage of HuR
